MNXR206876: reaction in the MetaNetX namespace

Reaction: diglyceride + Sm (D18:1/16:1), Sphingomyelin = N-acylsphingosine + Phosphatidylcholine
Not balanced or not checked.
Compounds:
- diglyceride (MNXM1560580; vmhM:dag_hs), C47H68O5, charge 0, SMILES CCC=CCC=CCC=CCC=CCC=CCC=CCCC(=O)OCC(CO)OC(=O)CCC=CCC=CCC=CCC=CCC=CCC=CCC
- Sm (D18:1/16:1), Sphingomyelin (MNXM1560748; vmhM:sphmyln181161_hs), C39H78N2O6P, charge 1, SMILES CCCCCCC=CCCCCCCCC(O)=NC(COP(=O)(O)OCC[N+](C)(C)C)C(O)C=CCCCCCCCCCCCCC
- N-acylsphingosine (MNXM1563937; vmhM:crm_hs), C19H36NO3*, charge 0, SMILES [*]C(=O)N[C@@H](CO)[C@H](O)/C=C/CCCCCCCCCCCCC
- Phosphatidylcholine (MNXM1564056; vmhM:pchol_hs), C10H18NO8P*2, charge 0, SMILES [*]C(=O)OCC(COP(=O)([O-])OCC[N+](C)(C)C)OC([*])=O

The same reaction in each source database:
- VMH SMS3: Phosphatidylcholine + N-acylsphingosine => diglyceride + Sm (D18:1/16:1), Sphingomyelin
